TFG: pathway-derived functional interactions
Reactome functional interaction network. Organism: Homo sapiens.

- TFG is functionally linked, without direction, to [same complex, shared input] AREG, CD59, CNIH1, CNIH2, CNIH3, COL7A1, CTSC, CTSZ, F5, F8, FOLR1, GOSR2, GRB2, GRIA1, LMAN1, MCFD2, PLCG1, SAR1B, SEC13, SEC16A, SEC16B, SEC22B, SEC23A, SEC23IP, SEC24A, SEC24B, SEC24C, SEC24D, SEC31A, SERPINA1, SHC1, STX5, TGFA, TMED10, TMED2.